Nup155 Mmus - PMID:8458861
GO-CAM causal activity model. Organism: Mus musculus.
Gene products: Nup155

Other statements:
- Nup155 (located in nuclear envelope (part of liver)) [sequence orthology: PMID 8458861]
- Nup155 (located in nuclear envelope) [direct assay: PMID 8458861]